Organism: Homo sapiens
Location: Nucleus; nucleolus
General function: Involved in DNA binding
Specific function: Interacts with MUS81 to form a DNA structure-specific endonuclease with substrate preference for branched DNA structures with a 5'-end at the branch nick. Typical substrates include 3'- flap structures, replication forks and nicked Holliday junctions. May be required in mitosis for the processing of stalled or collapsed replication forks
Domains: ERCC4 (PF02732)

## Associated metabolites
Magnesium

## Gene Ontology
Function: nuclease activity; dna binding; nucleic acid binding; protein binding; hydrolase activity; catalytic activity; binding; hydrolase activity, acting on ester bonds
Process: metabolic process; dna metabolic process; cellular macromolecule metabolic process; macromolecule metabolic process

## References
PMID 14702039, PMID 15489334, PMID 18669648, PMID 19690332, PMID 15302935, PMID 17081983, PMID 19413330, PMID 18220336, PMID 12686547, PMID 12721304, PMID 14617801, PMID 17289582

Protein: Crossover junction endonuclease EME1 (gene EME1, UniProt Q96AY2, HMDBP08714, locus 17q21.33); also called MMS4 homolog, hMMS4